Caption: Pegfilgrastim, filgrastim and their biosimilars' mechanism of action. Once bound to the granulocyte colony stimulating factor receptor, the JAK–STAT signaling pathway is activated, leading to neutrophil survival, proliferation, and differentiation.
Paper: Oncology biosimilars: New developments and future directions. Rinda Devi Bachu, et al. Cancer Rep (Hoboken). 2022 Nov;5(11):e1720. PMC9675387, F2
Pathway figure: Oncology biosimilars: New developments and future directions
